A lipid-related gene of Caenorhabditis elegans (LIPID MAPS Proteome Database).

Similarity: Belongs to the OSBP family.
GO process: lipid transport (IEA)
Domains: Oxysterol-binding protein; Oxysterol-binding protein, conserved site; Pleckstrin homology domain

The entry described above is obr-1, Protein OBR-1 (Caenorhabditis elegans).